Pathway: D-alanine biosynthesis
Organism: Acinetobacter baumannii (strain SDF)

Class: Amino-acid biosynthesis

Sub-pathway: D-alanine from L-alanine
Step 1 of 1: Alanine racemase, gene alr (ABSDF0117), UniProt B0VNF6, EC 5.1.1.1
  L-alanine = D-alanine [RHEA:20249]
  Cofactors: pyridoxal 5'-phosphate
  Evidence for the pathway: by sequence model
